MNXR203755: reaction in the MetaNetX namespace

Reaction: L-sepiapterin + hnu + 2 O2 + H2O = 2-amino-4-oxopteridine-6-carboxylate + 2 H2O2 + acetaldehyde
Not balanced or not checked.
Compounds:
- L-sepiapterin (MNXM1002; chebi:194527), C9H11N5O3, charge 0, SMILES C[C@H](O)C(=O)C1=NC2=C(N=C(N)NC2=O)NC1
- hnu (MNXM517; chebi:30212)
- O2 (MNXM735438; chebi:15379), O2, charge 0, SMILES O=O
- H2O (WATER; mnx:WATER), H2O, charge 0, SMILES [H]O[H]
- 2-amino-4-oxopteridine-6-carboxylate (MNXM21390; chebi:232624), C7H4N5O3, charge -1, SMILES NC1=NC2=NC=C(C(=O)[O-])N=C2C(=O)N1
- H2O2 (MNXM732620; chebi:16240), H2O2, charge 0, SMILES [H]OO[H]
- acetaldehyde (MNXM75; chebi:15343), C2H4O, charge 0, SMILES CC=O

The same reaction in each source database:
- Rhea 83643: L-sepiapterin + hnu + 2 O2 + H2O = 2-amino-4-oxopteridine-6-carboxylate + acetaldehyde + 2 H2O2 + H(+)
